CSE1L-KPNA2-RAN complex
Homo sapiens, CORUM

Synonyms: Importin alpha-CAS-RanGTP complex
Functions: nucleus; cytoplasm; protein export from nucleus; nucleocytoplasmic transport; protein transport; transmembrane transport
Cell line: HeLa mRNA expressed in E.coli
Purification: fluorescence technology; electrophoretic mobility shift assay
Reference: PMID 9323134

Subunits (3):
- CSE1L (chromosome segregation 1 like): Exportin-2
- KPNA2 (karyopherin subunit alpha 2): Importin subunit alpha-1
- RAN (RAN, member RAS oncogene family): GTP-binding nuclear protein Ran
